Kinetic measurements of one enzymatic reaction
Rattus norvegicus: 3(or 17)beta-hydroxysteroid dehydrogenase (EC 1.1.1.51), Akr1c12 (Q2MHD9). Source: Molecular cloning of a novel type of rat cytoplasmic 17beta-hydroxysteroid dehydrogenase distinct from the type 5 isozyme (PMID 16788056).
  - forward direction; tissue liver; rate law Michaelis-Menten; recombinant; pH 7.4, 25 °C; Km(2,3-Pentanedione) 0.000385 M, kcat/Km(2,3-Pentanedione) 1333 M^-1 s^-1, concentration(NADH) 0.0001 M, kcat 0.4833 s^-1

Reaction: 2 NADH + 2 H+ + 2,3-Pentanedione <-> 2 NAD+ + 2,3-Pentanediol (SABIO-RK)